EC 1.14.14.97: methyltetrahydroprotoberberine 14-monooxygenase (BRENDA)
KEGG pathways: Biosynthesis of secondary metabolites; Isoquinoline alkaloid biosynthesis
MetaCyc pathways: chelerythrine biosynthesis

Rueffer, M.; Zenk, M.H. Enzymatic formation of protopines by a microsomal cytochrome P-450 system of Corydalis vaginans (1987), Tetrahedron Lett., 28, 5307-5310.
Organisms: Corydalis vaginans
Protein: papaveraceae
Reaction and mechanism: (S)-N-methylcanadine + [reduced NADPH-hemoprotein reductase] + O2 = allocryptopine + [oxidized NADPH-hemoprotein reductase] + H2O (stereo- and regiospecificity)
Natural substrates and products: (S)-cis-N-methylcanadine + [reduced NADPH-hemoprotein reductase] + O2 -> allocryptopine + [oxidized NADPH-hemoprotein reductase] + H2O ((R)-cis/trans-N-methyl-canadine is no substrate); (S)-cis-N-methylcanadine + [reduced NADPH-hemoprotein reductase] + O2 -> allocryptopine + [oxidized NADPH-hemoprotein reductase] + H2O (hydroxylation in benzylisoquinoline metabolism)
Substrates and products: (S)-cis-N-methylcanadine + [reduced NADPH-hemoprotein reductase] + O2 -> allocryptopine + [oxidized NADPH-hemoprotein reductase] + H2O (no activity without molecular oxygen); (S)-cis-N-methylcorydalmine + [reduced NADPH-hemoprotein reductase] + O2 -> muramine + [oxidized NADPH-hemoprotein reductase] + H2O; (S)-cis-N-methylstylopine + [reduced NADPH-hemoprotein reductase] + O2 -> protopine + [oxidized NADPH-hemoprotein reductase] + H2O; (S)-cis-N-methyltetrahydropalmitine + [reduced NADPH-hemoprotein reductase] + O2 -> muramine + [oxidized NADPH-hemoprotein reductase] + H2O; (S)-cis-N-methyltetrahydrothalifendine + [reduced NADPH-hemoprotein reductase] + O2 -> thalictrisine + [oxidized NADPH-hemoprotein reductase] + H2O; (S)-N-methylcanadine + NADPH + H+ + O2 <=> allocryptopine + NADP+ + H2O
Cofactors: cytochrome P450
Inhibitors (-): Ancymidol; CO (reversible by light); cytochrome c; ketoconazole; Metyrapone; Prochloraz
KM: 0.0125 mM for cis-N-methylcanadine; 0.0625 mM for NADPH
Specific activity: 0.0255 µmol/min/mg
Localisation: microsome (membrane bound)
Source tissue: cell suspension culture
pH optimum: 8.5
pH range: 6.5-9.7 (half-maximal activity at pH 6.5 and pH 9.7)
Temperature optimum: 30 °C
Temperature range: 10-45 °C (half-maximal activity at 10°C and 45°C)